Death-inducing signaling complex DISC (type I cells associated), stimulated

Organism: Homo sapiens

Subunits
Caspase-8 (CASP8, UniProt Q14790), EC 3.4.22.61. Most upstream protease of the activation cascade of caspases responsible for the TNFRSF6/FAS mediated and TNFRSF1A induced cell death. Binding to the adapter molecule FADD recruits it to either receptor. The resulting aggregate called death-inducing signaling complex (DISC) performs CASP8 proteolytic activation. The active dimeric enzyme is then liberated from the DISC and free to activate downstream apoptotic proteases. Proteolytic fragments of the N-terminal propeptide (termed CAP3, CAP5 and CAP6) are likely retained in the DISC. Cleaves and activates CASP3, CASP4, CASP6, CASP7, CASP9 and CASP10. May participate in the GZMB apoptotic pathways. Cleaves ADPRT. Hydrolyzes the small-molecule substrate, Ac-Asp-Glu-Val-Asp-|-AMC. Likely target for the cowpox virus CRMA death inhibitory protein. Isoform 5, isoform 6, isoform 7 and isoform 8 lack the catalytic site and may interfere with the pro-apoptotic activity of the complex.
FAS-associated death domain protein (FADD, UniProt Q13158). Apoptotic adaptor molecule that recruits caspase-8 or caspase-10 to the activated Fas (CD95) or TNFR-1 receptors. The resulting aggregate called the death-inducing signaling complex (DISC) performs caspase-8 proteolytic activation. Active caspase-8 initiates the subsequent cascade of caspases mediating apoptosis. Involved in interferon-mediated antiviral immune response, playing a role in the positive regulation of interferon signaling.
Tumor necrosis factor receptor superfamily member 6 (FAS, UniProt P25445). Receptor for TNFSF6/FASLG. The adapter molecule FADD recruits caspase-8 to the activated receptor. The resulting death-inducing signaling complex (DISC) performs caspase-8 proteolytic activation which initiates the subsequent cascade of caspases (aspartate-specific cysteine proteases) mediating apoptosis. FAS-mediated apoptosis may have a role in the induction of peripheral tolerance, in the antigen-stimulated suicide of mature T-cells, or both. The secreted isoforms 2 to 6 block apoptosis (in vitro).